Organisms with evidence: Pseudomonas putida, Antirrhinum majus, Arabidopsis thaliana
Source: MetaCyc
The source copy stores no step order; order and directions below are inferred from shared metabolites.

Reaction steps:
1. toluene + 2 reduced ferredoxin [iron-sulfur] cluster + oxygen + 2 H+ => benzyl alcohol + 2 oxidized ferredoxin [iron-sulfur] cluster + H2O (EC 1.14.15.26)
   enzyme: toluene methyl-monooxygenase [Pseudomonas putida], encoded by ntnM (O52643)
   enzyme: toluene monooxygenase [Pseudomonas putida], encoded by xylM (P21395); located in membrane
2. benzyl alcohol + NAD+ <=> H+ + benzaldehyde + NADH (EC 1.1.1.90)
   enzyme: benzyl alcohol dehydrogenase [Pseudomonas putida], encoded by xylB (P39849); cofactors: Zn2+; inhibited by N-ethylmaleimide, NADH (noncompetitive)
3. benzaldehyde + H2O + NAD+ <=> benzoate + NADH + 2 H+ (EC 1.2.1.28)
   enzyme: benzaldehyde dehydrogenase, gene not recorded; inhibited by Cu2+
   enzyme: benzaldehyde dehydrogenase [Pseudomonas putida], encoded by ntnC (O52642), xylC (P43503)
   enzyme: benzaldehyde dehydrogenase, gene not recorded; inhibited by benzaldehyde
   enzyme: 4-hydroxybenzaldehyde dehydrogenase [Antirrhinum majus], encoded by BALDH
   enzyme: 4-hydroxybenzaldehyde dehydrogenase [Arabidopsis thaliana], encoded by AAO4

Genes (7): ntnM, xylM, xylB, ntnC, xylC, BALDH, AAO4

The pathway described above is: toluene degradation to benzoate

Identifier: TOLUENE-DEG-CATECHOL-PWY
Synonyms: toluene degradation via catechol
Pathway class: Toluene Degradation
Part of: toluene degradation IV (aerobic) (via catechol); superpathway of aerobic toluene degradation
Linked pathways: benzoate -> meta cleavage pathway of aromatic compounds
Expected taxonomic range: Pseudomonadota
Key reactions: toluene monooxygenase
